BMS-764459
Rattus norvegicus, Comparative Toxicogenomics Database, MeSH C584056

BMS-764459 results in increased expression of mRNA:
- Abcc3, Abcg8, Alas2, Ces2, Cyp1a1, Cyp1a2, Cyp2b15, Cyp3a23-3a1, Ephx1, Gsta3, Gstm1, Gstm2, Mir135b, Mir190b, Mir20b, Mir216a, Mir216b, Mir217, Mir221, Mir352, Mir381, Mir429, Mir96, Nqo1, UGT1A6 (PMID 23831372)

BMS-764459 results in decreased expression of mRNA:
- Cyp17a1, Lpl, Slc35c2 (PMID 23831372)
